MNXR205486: reaction in the MetaNetX namespace

Reaction: NADH (MNXM10) + 5 H(+) (MNXM1) + 3-Oxoundecanoyl Coenzyme A (MNXM744557) = 3-hydroxyundecanoyl-CoA (MNXM1554051) + NAD(+) (MNXM8)
Mass and charge balanced.
Compounds:
- NADH (MNXM10; chebi:57945), C21H27N7O14P2, charge -2, SMILES NC(=O)C1=CN([C@@H]2O[C@H](COP(=O)([O-])OP(=O)([O-])OC[C@H]3O[C@@H](N4C=NC5=C4N=CN=C5N)[C@H](O)[C@@H]3O)[C@@H](O)[C@H]2O)C=CC1
- H(+) (MNXM1; mnx:PROTON), H, charge 1, SMILES [H+]
- 3-Oxoundecanoyl Coenzyme A (MNXM744557; biggM:M00911), C32H50N7O18P3S, charge -4, SMILES CCCCCCCCC(=O)CC(=O)SCCNC(=O)CCNC(=O)[C@H](O)C(C)(C)COP(=O)([O-])OP(=O)([O-])OC[C@H]1O[C@@H](N2C=NC3=C(N)N=CN=C32)[C@H](O)[C@@H]1OP(=O)([O-])[O-]
- 3-hydroxyundecanoyl-CoA (MNXM1554051; hmdb:HMDB0300950), C32H56N7O18P3S, charge 0, SMILES CCCCCCCCC(O)CC(=O)SCCNC(=O)CCNC(=O)C(O)C(C)(C)COP(=O)(O)OP(=O)(O)OCC1OC(N2C=NC3=C(N)N=CN=C32)C(O)C1OP(=O)(O)O
- NAD(+) (MNXM8; chebi:57540), C21H26N7O14P2, charge -1, SMILES NC(=O)C1=CC=C[N+]([C@@H]2O[C@H](COP(=O)([O-])OP(=O)([O-])OC[C@H]3O[C@@H](N4C=NC5=C4N=CN=C5N)[C@H](O)[C@@H]3O)[C@@H](O)[C@H]2O)=C1

The same reaction in each source database:
- VMH HMR_3192: Nicotinamide adenine dinucleotide + 3-Hydroxyundecanoyl Coenzyme A => h + Nicotinamide adenine dinucleotide - reduced + 3-Oxoundecanoyl Coenzyme A
